MNXR131182: beta-agarase

Reaction: neoagarobiose (MNXM12441) + Neoagarotetraose (MNXM739040) = Agarose (MNXM726392) + H2O (WATER)
Not balanced or not checked.
Compounds:
- neoagarobiose (MNXM12441; metacycM:CPD-13433), C12H20O10, charge 0, SMILES OC[C@H]1O[C@@H](O)[C@H](O)[C@@H](O[C@@H]2O[C@H]3CO[C@@H]([C@@H]2O)[C@@H]3O)[C@H]1O
- Neoagarotetraose (MNXM739040; sabiorkM:27508), C24H38O19, charge 0, SMILES OC[C@H]1O[C@@H](O)[C@H](O)[C@@H](O[C@@H]2O[C@H]3CO[C@H]([C@@H]2O)[C@@H]3O[C@@H]2O[C@H](CO)[C@H](O)[C@H](O[C@@H]3O[C@H]4CO[C@@H]([C@@H]3O)[C@@H]4O)[C@H]2O)[C@H]1O
- Agarose (MNXM726392; seedM:cpd11862)
- H2O (WATER; mnx:WATER), H2O, charge 0, SMILES [H]O[H]
EC numbers: 3.2.1.81 (beta-agarase)

The same reaction in each source database:
- SABIO-RK 12241: H2O + Agarose = Neoagarotetraose + Neoagarobiose
